Kcnc1 (MGI:MGI:96667)
GO-CAM causal activity model. Organism: Mus musculus.

Annotated activities:
- Kcnc1 has kinesin binding [PMID 21106837]
Other statements:
- Kcnc1 (located in axolemma) [PMID 18682278]
- Kcnc1 (located in dendrite membrane) [PMID 18682278]
- Kcnc1 (located in neuronal cell body membrane (part of granule cell)) [PMID 18682278]